Equation: 2-[(L-alanin-3-ylcarbamoyl)methyl]-3-(2-aminoethylcarbamoyl)-2-hydroxypropanoate + 2-oxoglutarate + ATP = staphyloferrin B + AMP + diphosphate + H(+)
Left side:
- 2-[(L-alanin-3-ylcarbamoyl)methyl]-3-(2-aminoethylcarbamoyl)-2-hydroxypropanoate: CHEBI:142971; formula C11H20N4O7, charge 0; SMILES [NH3+]CCNC(=O)C[C@](O)(CC(=O)NC[C@H]([NH3+])C(=O)[O-])C(=O)[O-]
- 2-oxoglutarate [2-oxoglutarate(2−)]: CHEBI:16810; formula C5H4O5, charge -2; SMILES O=C([O-])CCC(=O)C(=O)[O-]
- ATP [ATP(4−)]: CHEBI:30616; formula C10H12N5O13P3, charge -4; SMILES Nc1ncnc2c1ncn2[C@@H]1O[C@H](COP(=O)([O-])OP(=O)([O-])OP(=O)([O-])[O-])[C@@H](O)[C@H]1O
Right side:
- staphyloferrin B [staphyloferrin B(2−)]: CHEBI:136993; formula C16H22N4O11, charge -2; SMILES [NH3+][C@@H](CNC(=O)C[C@@](O)(CC(=O)NCCNC(=O)CCC(=O)C(=O)[O-])C(=O)[O-])C(=O)[O-]
- AMP [adenosine 5'-monophosphate(2−)]: CHEBI:456215; formula C10H12N5O7P, charge -2; SMILES Nc1ncnc2c1ncn2[C@@H]1O[C@H](COP(=O)([O-])[O-])[C@@H](O)[C@H]1O
- diphosphate [diphosphate(3−)]: CHEBI:33019; formula HO7P2, charge -3; SMILES O=P([O-])([O-])OP(=O)([O-])O
- H(+) [hydron]: CHEBI:15378; formula H, charge 1; SMILES [H+]
Reaction SMILES (left to right): [NH3+]CCNC(=O)C[C@](O)(CC(=O)NC[C@H]([NH3+])C(=O)[O-])C(=O)[O-].O=C([O-])CCC(=O)C(=O)[O-].NC1=NC=NC2=C1N=CN2[C@@H]1O[C@H](COP(=O)([O-])OP(=O)([O-])OP(=O)([O-])[O-])[C@@H](O)[C@H]1O>>[NH3+][C@@H](CNC(=O)C[C@@](O)(CC(=O)NCCNC(=O)CCC(=O)C(=O)[O-])C(=O)[O-])C(=O)[O-].NC1=NC=NC2=C1N=CN2[C@@H]1O[C@H](COP(=O)([O-])[O-])[C@@H](O)[C@H]1O.O=P([O-])([O-])OP(=O)([O-])O.[H+]
Status: approved, chemically balanced.

Enzymes curated in Swiss-Prot (1 proteins, 1 organisms):
- Staphylococcus aureus (strain NCTC 8325 / PS 47): sbnC (Q2G1N1; physiological direction left-to-right; experimental; PMID:19775248)

Literature: PMID:19775248

Enzyme classification: EC 6.3.2.56, staphyloferrin B synthase
Cross-references: MetaCyc RXN-19823
Rhea entry RHEA:59132.
